Class: transporter

Ligands:
- [3H]digoxin (non-selective; human)

Target: OATP4C1
Family: SLCO family of organic anion transporting polypeptides
Genes: human SLCO4C1; mouse Slco4c1; rat Slco4c1